MNXR169149: reaction in the MetaNetX namespace

Reaction: N-acetylneuraminate (MNXM1106046) + ganglioside GT1b (d18:1(4E)/18:0) (MNXM25136) = N-acetyl-alpha-neuraminosyl-(2->8)-N-acetyl-alpha-neuraminosyl-(2->3)-beta-D-galactosyl-(1->3)-N-acetyl-beta-D-galactosaminyl-(1->4)-[N-acetyl-alpha-neuraminosyl-(2->8)-N-acetyl-alpha-neuraminosyl-(2->3)]-beta-D-galactosyl-(1->4)-beta-D-glucosyl-(1<->1')-N-(octadecanoyl)-sphing-4-enine (MNXM163291) + H2O (WATER)
Mass and charge balanced.
Compounds:
- N-acetylneuraminate (MNXM1106046; chebi:35418), C11H18NO9, charge -1, SMILES CC(=O)N[C@H]1[C@H]([C@H](O)[C@H](O)CO)OC(O)(C(=O)[O-])C[C@@H]1O
- ganglioside GT1b (d18:1(4E)/18:0) (MNXM25136; chebi:88229), C95H162N5O47, charge -3, SMILES CCCCCCCCCCCCC/C=C/[C@@H](O)[C@H](CO[C@@H]1O[C@H](CO)[C@@H](O[C@@H]2O[C@H](CO)[C@H](O[C@@H]3O[C@H](CO)[C@H](O)[C@H](O[C@@H]4O[C@H](CO)[C@H](O)[C@H](O[C@]5(C(=O)[O-])C[C@H](O)[C@@H](NC(C)=O)[C@H]([C@H](O)[C@H](O)CO)O5)[C@H]4O)[C@H]3NC(C)=O)[C@H](O[C@]3(C(=O)[O-])C[C@H](O)[C@@H](NC(C)=O)[C@H]([C@H](O)[C@@H](CO)O[C@]4(C(=O)[O-])C[C@H](O)[C@@H](NC(C)=O)[C@H]([C@H](O)[C@H](O)CO)O4)O3)[C@H]2O)[C@H](O)[C@H]1O)NC(=O)CCCCCCCCCCCCCCCCC
- N-acetyl-alpha-neuraminosyl-(2->8)-N-acetyl-alpha-neuraminosyl-(2->3)-beta-D-galactosyl-(1->3)-N-acetyl-beta-D-galactosaminyl-(1->4)-[N-acetyl-alpha-neuraminosyl-(2->8)-N-acetyl-alpha-neuraminosyl-(2->3)]-beta-D-galactosyl-(1->4)-beta-D-glucosyl-(1<->1')-N-(octadecanoyl)-sphing-4-enine (MNXM163291; chebi:88228), C106H178N6O55, charge -4, SMILES CCCCCCCCCCCCC/C=C/[C@@H](O)[C@H](CO[C@@H]1O[C@H](CO)[C@@H](O[C@@H]2O[C@H](CO)[C@H](O[C@@H]3O[C@H](CO)[C@H](O)[C@H](O[C@@H]4O[C@H](CO)[C@H](O)[C@H](O[C@]5(C(=O)[O-])C[C@H](O)[C@@H](NC(C)=O)[C@H]([C@H](O)[C@@H](CO)O[C@]6(C(=O)[O-])C[C@H](O)[C@@H](NC(C)=O)[C@H]([C@H](O)[C@H](O)CO)O6)O5)[C@H]4O)[C@H]3NC(C)=O)[C@H](O[C@]3(C(=O)[O-])C[C@H](O)[C@@H](NC(C)=O)[C@H]([C@H](O)[C@@H](CO)O[C@]4(C(=O)[O-])C[C@H](O)[C@@H](NC(C)=O)[C@H]([C@H](O)[C@H](O)CO)O4)O3)[C@H]2O)[C@H](O)[C@H]1O)NC(=O)CCCCCCCCCCCCCCCCC
- H2O (WATER; mnx:WATER), H2O, charge 0, SMILES [H]O[H]

The same reaction in each source database:
- Rhea 48144: N-acetyl-alpha-neuraminosyl-(2->8)-N-acetyl-alpha-neuraminosyl-(2->3)-beta-D-galactosyl-(1->3)-N-acetyl-beta-D-galactosaminyl-(1->4)-[N-acetyl-alpha-neuraminosyl-(2->8)-N-acetyl-alpha-neuraminosyl-(2->3)]-beta-D-galactosyl-(1->4)-beta-D-glucosyl-(1<->1')-N-(octadecanoyl)-sphing-4-enine + H2O = ganglioside GT1b (d18:1(4E)/18:0) + N-acetylneuraminate
